CYLD regulation of RIPK1/3
KEGG network element N01625, Homo sapiens
Type: Reference

Definition
CYLD -> (RIPK1+RIPK3)

Steps
1) CYLD activates (RIPK1+RIPK3).

Genes
CYLD; CYLD lysine 63 deubiquitinase (GeneID 1540)
RIPK1; receptor interacting serine/threonine kinase 1 (GeneID 8737)
RIPK3; receptor interacting serine/threonine kinase 3 (GeneID 11035)

Network maps
Necroptosis (nt06527)

Pathways
Necroptosis (hsa04217)

References
Ofengeim D and Yuan J. Regulation of RIP1 kinase signalling at the crossroads of inflammation and cell death. Nat Rev Mol Cell Biol 14:727-36 (2013) doi:10.1038/nrm3683
Lork M et al. CYLD, A20 and OTULIN deubiquitinases in NF-kappaB signaling and cell death: so similar, yet so different. Cell Death Differ 24:1172-1183 (2017) doi:10.1038/cdd.2017.46
